ModelSEED biochemistry: reactions without an EC number (Primary Database) (part 69 of 108)

21104 reactions.

O2 + Docosahexaenoic acid + reduced [NADPH--hemoprotein reductase] <=> H2O + H+ + 21-hydroxy-(4Z,7Z,10Z,13Z,16Z,19Z)-docosahexaenoate + oxidized [NADPH--hemoprotein reductase]
  50088, rxn52885; Rhea 50088, 50089, 50090, 50091; not balanced as written (CPDFORMERROR)
Taurine + C26-CoA <=> CoA + H+ + an N-fatty acyl-taurine
  50092, rxn52886; Rhea 50092, 50093, 50094, 50095
O2 + Myristic acid + reduced [NADPH--hemoprotein reductase] <=> H2O + H+ + 13-hydroxytetradecanoate + oxidized [NADPH--hemoprotein reductase]
  50096, rxn52887; Rhea 50096, 50097, 50098, 50099; not balanced as written (CPDFORMERROR)
Taurine + Lauroyl-CoA <=> CoA + H+ + N-dodecanoyl-taurine
  50100, rxn52888; dG'0 -5.8 +/- 0.6 kcal/mol (eQuilibrator); Rhea 50100, 50101, 50102, 50103
Taurine + Myristoyl-CoA <=> CoA + H+ + N-tetradecanoyl-taurine
  50104, rxn52889; dG'0 -5.8 +/- 0.6 kcal/mol (eQuilibrator); Rhea 50104, 50105, 50106, 50107
Palmitoyl-CoA + Taurine <=> CoA + H+ + N-hexadecanoyl-taurine
  50108, rxn52890; dG'0 -5.1 +/- 0.7 kcal/mol (eQuilibrator); Rhea 50108, 50109, 50110, 50111
Taurine + strcoa <=> CoA + H+ + N-octadecanoyl-taurine
  50112, rxn52891; dG'0 -5.8 +/- 0.6 kcal/mol (eQuilibrator); Rhea 50112, 50113, 50114, 50115
Taurine + Icosanoyl-CoA <=> CoA + H+ + N-eicosanoyl-taurine
  50116, rxn52892; dG'0 -5.8 +/- 0.6 kcal/mol (eQuilibrator); Rhea 50116, 50117, 50118, 50119
Taurine + Lignoceroyl-CoA <=> CoA + H+ + N-tetracosanoyl-taurine
  50120, rxn52893; dG'0 -5.8 +/- 0.6 kcal/mol (eQuilibrator); Rhea 50120, 50121, 50122, 50123
NAD + Resolvin D1 <=> NADH + H+ + 8-oxoresolvin D1
  50124, rxn52894; dG'0 6.4 +/- 0.3 kcal/mol (eQuilibrator); MetaCyc RXN-22268; Rhea 50124, 50125, 50126, 50127
NAD + Resolvin D1 <=> NADH + H+ + 17-oxoresolvin D1
  50128, rxn52895; dG'0 6.4 +/- 0.3 kcal/mol (eQuilibrator); MetaCyc RXN-22269; Rhea 50128, 50129, 50130, 50131
H2O + ethyl palmitate => H+ + Palmitate + Ethanol
  50132, rxn52896; Rhea 50132, 50133, 50134, 50135
15(S)-HPETE => H2O + (14S,15S)-epoxy-(5Z,8Z,10E,12E)-eicosatetraenoate
  50140, rxn52897; Rhea 50140, 50141, 50142, 50143
H2O + ethyl (9Z)-hexadecenoate => H+ + Ethanol + Palmitoleic acid
  50144, rxn52898; dG'0 -5.4 +/- 0.7 kcal/mol (eQuilibrator); Rhea 50144, 50145, 50146, 50147
H2O + Long-chain-fatty-acyl ethyl ester <=> Carboxylic acid + Ethanol
  50148, rxn52899; Rhea 50148, 50149, 50150, 50151
O2 + N-(5Z,8Z,11Z,14Z)-eicosatetraenoyl-taurine => N-(15S)-hydroperoxy-(5Z,8Z,11Z,13E)-eicosatetraenoyl-taurine
  50156, rxn52900; Rhea 50156, 50157, 50158, 50159
O2 + N-(5Z,8Z,11Z,14Z)-eicosatetraenoyl-taurine => N-(12S)-hydroperoxy-(5Z,8Z,10E,14Z)-eicosatetraenoyl-taurine
  50160, rxn52901; Rhea 50160, 50161, 50162, 50163
O2 + (5Z,8Z,11Z)-eicosatrienoate + reduced [NADPH--hemoprotein reductase] <=> H2O + H+ + 20-hydroxy-(5Z,8Z,11Z)-eicosatrienoate + oxidized [NADPH--hemoprotein reductase]
  50164, rxn52902; Rhea 50164, 50165, 50166, 50167; not balanced as written (CPDFORMERROR)
O2 + N-(5Z,8Z,11Z,14Z)-eicosatetraenoyl-glycine => N-(12S)-hydroperoxy-(5Z,8Z,10E,14Z)-eicosatetraenoyl-glycine
  50168, rxn52903; Rhea 50168, 50169, 50170, 50171
O2 + N-(5Z,8Z,11Z,14Z)-eicosatetraenoyl-alanine => N-(12S)-hydroperoxy-(5Z,8Z,10E,14Z)-eicosatetraenoyl-alanine
  50172, rxn52904; Rhea 50172, 50173, 50174, 50175
O2 + N-(5Z,8Z,11Z,14Z)-eicosatetraenoyl-gamma-aminobutanoate => N-(12S)-hydroperoxy-(5Z,8Z,10E,14Z)-eicosatetraenoyl-gamma-aminobutanoate
  50176, rxn52905; Rhea 50176, 50177, 50178, 50179
O2 + N-(5Z,8Z,11Z,14Z)-eicosatetraenoyl-gamma-aminobutanoate => N-(15S)-hydroperoxy-(5Z,8Z,11Z,13E)-eicosatetraenoyl-gamma-aminobutanoate
  50180, rxn52906; Rhea 50180, 50181, 50182, 50183
O2 + N-(5Z,8Z,11Z,14Z)-eicosatetraenoyl-alanine => N-(15S)-hydroperoxy-(5Z,8Z,11Z,13E)-eicosatetraenoyl-alanine
  50184, rxn52907; Rhea 50184, 50185, 50186, 50187
O2 + N-(5Z,8Z,11Z,14Z)-eicosatetraenoyl-glycine => N-(15S)-hydroperoxy-(5Z,8Z,11Z,13E)-eicosatetraenoyl-glycine
  50188, rxn52908; Rhea 50188, 50189, 50190, 50191
UDP-xylose + L-seryl-[protein] <=> UDP + H+ + 3-O-(beta-D-xylosyl)-L-seryl-[protein]
  50192, rxn52909; Rhea 50192, 50193, 50194, 50195; not balanced as written (CPDFORMERROR)
O2 + 2 H+ + Eicosapentaenoic acid + Donor-H2 <=> H2O + Sulfur-Acceptors + (15S)-hydroxy-(5Z,8Z,11Z,13E,17Z)-eicosapentaenoate
  50196, rxn52910; Rhea 50196, 50197, 50198, 50199; not balanced as written (CI:-2)
O2 + 2 H+ + Eicosapentaenoic acid + Donor-H2 <=> H2O + Sulfur-Acceptors + (18S)-hydroxy-(5Z,8Z,11Z,14Z,16E)-eicosapentaenoate
  50200, rxn52911; Rhea 50200, 50201, 50202, 50203; not balanced as written (CI:-2)
O2 + (18S)-hydroxy-(5Z,8Z,11Z,14Z,16E)-eicosapentaenoate => (5S)-hydroperoxy-(18S)-hydroxy-(6E,8Z,11Z,14Z,16E)-eicosapentaenoate
  50204, rxn52912; Rhea 50204, 50205, 50206, 50207
13(S)-HPODE => 11-hydroxy-(12S,13S)-epoxy-(9Z)-octadecenoate
  50212, rxn52913; Rhea 50212, 50213, 50214, 50215
12(S)-HPETE <=> (8S)-hydroxy-(11S,12S)-epoxy-(5Z,9E,14Z)-eicosatrienoate
  50216, rxn52914; Rhea 50216, 50217, 50218, 50219
(S)-demethyl-4-deoxygadusol <=> (R)-demethyl-4-deoxygadusol
  50220, rxn52915; dG'0 0.0 +/- 0.0 kcal/mol (eQuilibrator); Rhea 50220, 50221, 50222, 50223
3 O2 + Heme + 8 H+ + 6 reduced [2Fe-2S]-[ferredoxin] <=> 3 H2O + CO + Biliverdin + Fe+2 + 6 oxidized [2Fe-2S]-[ferredoxin]
  50232, rxn52916; Rhea 50232, 50233, 50234, 50235; not balanced as written (CPDFORMERROR)
O2 + Pregnenolone + reduced [NADPH--hemoprotein reductase] <=> H2O + H+ + 17alpha-Hydroxypregnenolone + oxidized [NADPH--hemoprotein reductase]
  50236, rxn52917; Rhea 50236, 50237, 50238, 50239; not balanced as written (CPDFORMERROR)
[hyaluronan](n) <=> H2O + 3-(4-Deoxy-beta-D-gluc-4-enuronosyl)-N-acetyl-D-glucosamine
  50240, rxn52918; Rhea 50240, 50241, 50242, 50243; not balanced as written (CPDFORMERROR)
O2 + 17alpha-Hydroxypregnenolone + reduced [NADPH--hemoprotein reductase] <=> H2O + Acetate + 2 H+ + DHA + oxidized [NADPH--hemoprotein reductase]
  50244, rxn52919; Rhea 50244, 50245, 50246, 50247; not balanced as written (CPDFORMERROR)
H+ + Malonyl-CoA + an acyl-CoA <=> CoA + CO2 + 3-Oxoacyl-CoA
  50252, rxn52920; Rhea 50252, 50253, 50254, 50255
O2 + Cholesterol + reduced [NADPH--hemoprotein reductase] <=> H2O + H+ + 25-Hydroxycholesterol + oxidized [NADPH--hemoprotein reductase]
  50256, rxn52921; Rhea 50256, 50257, 50258, 50259; not balanced as written (CPDFORMERROR)
GSH + 11(S)-hydroxy-14(S),15(S)-epoxy-(5Z,8Z,12E)-eicosatrienoate <=> (11S,15S)-dihydroxy-14(R)-S-glutathionyl-(5Z,8Z,12E)-eicosatrienoate
  50260, rxn52922; Rhea 50260, 50261, 50262, 50263
O2 + Cholesterol + reduced [NADPH--hemoprotein reductase] <=> H2O + H+ + 26-Hydroxycholesterol + oxidized [NADPH--hemoprotein reductase]
  50264, rxn52923; Rhea 50264, 50265, 50266, 50267; not balanced as written (CPDFORMERROR)
5S-Hydroperoxy-18R-HEPE => H2O + (5S,6S)-epoxy-(18R)-hydroxy-(7E,9E,11Z,14Z,16E)-eicosapentaenoate
  50268, rxn52924; Rhea 50268, 50269, 50270, 50271
H2O + (5S,6S)-epoxy-(18R)-hydroxy-(7E,9E,11Z,14Z,16E)-eicosapentaenoate <=> Resolvin E1
  50272, rxn52925; dG'0 3.8 +/- 0.7 kcal/mol (eQuilibrator); Rhea 50272, 50273, 50274, 50275
O2 + (14R,15S)-epoxy-(5Z,8Z,11Z)-eicosatrienoate => (12S)-hydroperoxy-(14R,15S)-epoxy-(5Z,8Z,10E)-eicosatrienoate
  50276, rxn52926; Rhea 50276, 50277, 50278, 50279
O2 + (14R,15S)-epoxy-(5Z,8Z,11Z)-eicosatrienoate => (5S)-hydroperoxy-(14R,15S)-epoxy-(6E,8Z,11Z)-eicosatrienoate
  50280, rxn52927; Rhea 50280, 50281, 50282, 50283
O2 + (14S,15R)-epoxy-(5Z,8Z,11Z)-eicosatrienoate => (12S)-hydroperoxy-(14S,15R)-epoxy-(5Z,8Z,10E)-eicosatrienoate
  50284, rxn52928; Rhea 50284, 50285, 50286, 50287
O2 + (14S,15R)-epoxy-(5Z,8Z,11Z)-eicosatrienoate => (8S)-hydroperoxy-(14S,15R)-epoxy-(5Z,9E,11Z)-eicosatrienoate
  50288, rxn52929; Rhea 50288, 50289, 50290, 50291
O2 + 2 H+ + Retinol + 2 Reduced adrenodoxin <=> 2 H2O + 2 Oxidized adrenodoxin + all-trans-3,4-didehydroretinol
  50292, rxn52930; Rhea 50292, 50293, 50294, 50295; not balanced as written (CPDFORMERROR)
O2 + N-[(5Z,8Z,11Z,14Z)-eicosatetraenoyl]-serotonin + reduced [NADPH--hemoprotein reductase] <=> H2O + H+ + 2-oxo-N-[(5Z,8Z,11Z,14Z)-eicosatetraenoyl]-serotonin + oxidized [NADPH--hemoprotein reductase]
  50296, rxn52931; Rhea 50296, 50297, 50298, 50299; not balanced as written (CPDFORMERROR)
O2 + 2 H+ + Retinol + 2 Reduced adrenodoxin <=> H2O + 2 Oxidized adrenodoxin + all-trans-4-hydroxyretinol
  50300, rxn52932; Rhea 50300, 50301, 50302, 50303; not balanced as written (CPDFORMERROR)
O2 + Progesterone + reduced [NADPH--hemoprotein reductase] <=> H2O + H+ + DOC + oxidized [NADPH--hemoprotein reductase]
  50304, rxn52933; Rhea 50304, 50305, 50306, 50307; not balanced as written (CPDFORMERROR)
O2 + 17alpha-Hydroxyprogesterone + reduced [NADPH--hemoprotein reductase] <=> H2O + H+ + Cortodoxone + oxidized [NADPH--hemoprotein reductase]
  50308, rxn52934; Rhea 50308, 50309, 50310, 50311; not balanced as written (CPDFORMERROR)
H2O + ethyl octadecanoate => H+ + Ethanol + ocdca
  50316, rxn52935; dG'0 -5.4 +/- 0.7 kcal/mol (eQuilibrator); Rhea 50316, 50317, 50318, 50319
O2 + 1-Oleoylglycerophosphocholine + reduced [NADPH--hemoprotein reductase] <=> H2O + H+ + 1-[(9R,10S)-epoxy-octadecanoyl]-sn-glycero-3-phosphocholine + oxidized [NADPH--hemoprotein reductase]
  50320, rxn52936; Rhea 50320, 50321, 50322, 50323; not balanced as written (CPDFORMERROR)
O2 + 1-Oleoylglycerophosphocholine + reduced [NADPH--hemoprotein reductase] <=> H2O + H+ + 1-[(9S,10R)-epoxy-octadecanoyl]-sn-glycero-3-phosphocholine + oxidized [NADPH--hemoprotein reductase]
  50324, rxn52937; Rhea 50324, 50325, 50326, 50327; not balanced as written (CPDFORMERROR)
O2 + 1-Oleoylglycerophosphocholine + reduced [NADPH--hemoprotein reductase] <=> H2O + H+ + 1-[8-hydroxy-(9Z)-octadecenoyl]-sn-glycero-3-phosphocholine + oxidized [NADPH--hemoprotein reductase]
  50328, rxn52938; Rhea 50328, 50329, 50330, 50331; not balanced as written (CPDFORMERROR)
O2 + 1-Oleoylglycerophosphocholine + reduced [NADPH--hemoprotein reductase] <=> H2O + H+ + 1-[11-hydroxy-(9Z)-octadecenoyl]-sn-glycero-3-phosphocholine + oxidized [NADPH--hemoprotein reductase]
  50332, rxn52939; Rhea 50332, 50333, 50334, 50335; not balanced as written (CPDFORMERROR)
O2 + melissate + reduced [NADPH--hemoprotein reductase] <=> H2O + H+ + omega-hydroxy-triacontanoate + oxidized [NADPH--hemoprotein reductase]
  50336, rxn52940; Rhea 50336, 50337, 50338, 50339; not balanced as written (CPDFORMERROR)
O2 + 2 H+ + Testosterone + 2 reduced [2Fe-2S]-[ferredoxin] <=> H2O + 1alpha-hydroxytestosterone + 2 oxidized [2Fe-2S]-[ferredoxin]
  50340, rxn52941; Rhea 50340, 50341, 50342, 50343; not balanced as written (CPDFORMERROR)
6 NADPH + 9 H+ + 3 D-methylmalonyl-CoA + C26-CoA + holo-[mycolipanoate synthase] <=> 3 H2O + 6 NADP + 4 CoA + 3 CO2 + long-chain mycolipanoyl-[mycolipanoate synthase]
  50344, rxn52942; Rhea 50344, 50345, 50346, 50347; not balanced as written (CPDFORMERROR)
L-asparaginyl-[protein] + alpha-D-Glc-(1->2)-alpha-D-Glc-(1->3)-alpha-D-Glc-(1->3)-alpha-D-Man-(1->2)-alpha-D-Man-(1->2)-alpha-D-Man-(1->3)-[alpha-D-Man-(1->2)-alpha-D-Man-(1->3)-[alpha-D-Man-(1->2)-alpha-D-Man-(1->6)]-alpha-D-Man-(1->6)]-beta-D-Man-(1->4)-beta-D-GlcNAc-(1->4)-alpha-D-GlcNAc-diphosphodolichol <=> H+ + Dolichyl diphosphate + N(4)-(alpha-D-Glc-(1->2)-alpha-D-Glc-(1->3)-alpha-D-Glc-(1->3)-alpha-D-Man-(1->2)-alpha-D-Man-(1->2)-alpha-D-Man-(1->3)-[alpha-D-Man-(1->2)-alpha-D-Man-(1->3)-[alpha-D-Man-(1->2)-alpha-D-Man-(1->6)]-alpha-D-Man-(1->6)]-beta-D-Man-(1->4)-beta-D-GlcNAc-(1->4)-alpha-D-GlcNAc)-L-asparaginyl-[protein]
  50348, rxn52943; Rhea 50348, 50349, 50350, 50351; not balanced as written (CPDFORMERROR)
6 NADPH + 9 H+ + 3 L-methylmalonyl-CoA + long-chain fatty acyl-[mycocerosate synthase] <=> 3 H2O + 6 NADP + 3 CoA + 3 CO2 + trimethylated-mycocerosoyl-[mycocerosate synthase]
  50352, rxn52944; Rhea 50352, 50353, 50354, 50355; not balanced as written (CPDFORMERROR)
O2 + (S)-Scoulerine + reduced [NADPH--hemoprotein reductase] <=> 2 H2O + H+ + (S)-nandinine + oxidized [NADPH--hemoprotein reductase]
  50364, rxn52945; Rhea 50364, 50365, 50366, 50367; not balanced as written (CPDFORMERROR)
H+ + Tetracycline + oxidized coenzyme F420-(gamma-L-Glu)(n) <=> 12-Dehydrotetracycline + reduced coenzyme F420-(gamma-L-Glu)(n)
  50384, rxn52948; Rhea 50384, 50385, 50386, 50387; not balanced as written (CPDFORMERROR)
H+ + Oxytetracycline + oxidized coenzyme F420-(gamma-L-Glu)(n) <=> 5a,11a-Dehydrooxytetracycline + reduced coenzyme F420-(gamma-L-Glu)(n)
  50392, rxn52949; Rhea 50392, 50393, 50394, 50395; not balanced as written (CPDFORMERROR)
Octanoyl-CoA + L-cysteinyl-[PqsC protein] <=> CoA + S-octanoyl-L-cysteinyl-[PqsC protein]
  50400, rxn52950; Rhea 50400, 50401, 50402, 50403; not balanced as written (CPDFORMERROR)
H+ + (2-aminobenzoyl)acetate + S-octanoyl-L-cysteinyl-[PqsC protein] <=> CO2 + 1-(2-aminophenyl)decane-1,3-dione + L-cysteinyl-[PqsC protein]
  50404, rxn52951; Rhea 50404, 50405, 50406, 50407; not balanced as written (CPDFORMERROR)
L-Leucyl-tRNA + N-terminal L-glutamyl-[protein] <=> H+ + tRNA(Leu) + N-terminal-L-leucyl-L-glutamyl-Protein
  50412, rxn52952; Rhea 50412, 50413, 50414, 50415; not balanced as written (CPDFORMERROR)
L-Leucyl-tRNA + N-terminal L-arginyl-[protein] <=> H+ + tRNA(Leu) + N-terminal L-leucyl-L-arginyl-[protein]
  50416, rxn52953; Rhea 50416, 50417, 50418, 50419; not balanced as written (CPDFORMERROR)
L-Leucyl-tRNA + N-terminal L-aspartyl-[protein] <=> H+ + tRNA(Leu) + N-terminal-L-leucyl-L-aspartyl-Protein
  50420, rxn52954; Rhea 50420, 50421, 50422, 50423; not balanced as written (CPDFORMERROR)
2 O2 + 8,11,14-Icosatrienoate => prostaglandin G1
  50424, rxn52955; MetaCyc RXN-23446; Rhea 50424, 50425, 50426, 50427
2 H+ + Donor-H2 + prostaglandin G1 <=> H2O + Sulfur-Acceptors + prostaglandin H1
  50432, rxn52956; Rhea 50432, 50433, 50434, 50435; not balanced as written (CI:-2)
prostaglandin H1 => Alprostadil
  50436, rxn52957; MetaCyc RXN-23454; Rhea 50436, 50437, 50438, 50439
prostaglandin H1 => Prostaglandin D1
  50440, rxn52958; MetaCyc RXN-23448; Rhea 50440, 50441, 50442, 50443
2 O2 + Eicosapentaenoic acid => prostaglandin G3
  50444, rxn52959; Rhea 50444, 50445, 50446, 50447
2 H+ + Donor-H2 + prostaglandin G3 <=> H2O + Sulfur-Acceptors + prostaglandin H3
  50448, rxn52960; Rhea 50448, 50449, 50450, 50451; not balanced as written (CI:-2)
prostaglandin H3 => Prostaglandin E3
  50452, rxn52961; MetaCyc RXN-23486; Rhea 50452, 50453, 50454, 50455
prostaglandin H3 => Prostaglandin D3
  50456, rxn52962; MetaCyc RXN-23481; Rhea 50456, 50457, 50458, 50459
ATP + Carboxylic acid + ACP <=> PPi + AMP + a medium-chain fatty acyl-[ACP]
  50460, rxn52963; Rhea 50460, 50461, 50462, 50463; not balanced as written (CPDFORMERROR)
16 NADPH + 24 H+ + 8 Malonyl-CoA + 4-hydroxyphenyl-[4-hydroxyphenylalkanoate synthase] <=> 8 H2O + 16 NADP + 8 CoA + 8 CO2 + 17-(4-hydroxyphenyl)heptadecanoyl-[4-hydroxyphenylalkanoate synthase]
  50464, rxn52964; Rhea 50464, 50465, 50466, 50467; not balanced as written (CPDFORMERROR)
18 NADPH + 27 H+ + 9 Malonyl-CoA + 4-hydroxyphenyl-[4-hydroxyphenylalkanoate synthase] <=> 9 H2O + 18 NADP + 9 CoA + 9 CO2 + 19-(4-hydroxyphenyl)nonadecanoyl-[4-hydroxyphenylalkanoate synthase]
  50468, rxn52965; Rhea 50468, 50469, 50470, 50471; not balanced as written (CPDFORMERROR)
Anthranilyl-CoA + L-cysteinyl-[PqsD protein] <=> CoA + S-anthraniloyl-L-cysteinyl-[PqsD protein]
  50476, rxn52966; Rhea 50476, 50477, 50478, 50479; not balanced as written (CPDFORMERROR)
Acetyl-CoA + N-terminal L-methionyl-L-aspartyl-[protein] <=> CoA + H+ + N-terminal N(alpha)-acetyl-L-methionyl-L-aspartyl-[protein]
  50480, rxn52967; Rhea 50480, 50481, 50482, 50483; not balanced as written (CPDFORMERROR)
Acetyl-CoA + N-terminal L-methionyl-L-asparaginyl-[protein] <=> CoA + H+ + N-terminal N(alpha)-acetyl-L-methionyl-L-asparaginyl-[protein]
  50484, rxn52968; Rhea 50484, 50485, 50486, 50487; not balanced as written (CPDFORMERROR)
Acetyl-CoA + N-terminal L-methionyl-L-glutamyl-[protein] <=> CoA + H+ + N-terminal N(alpha)-acetyl-L-methionyl-L-glutamyl-[protein]
  50488, rxn52969; Rhea 50488, 50489, 50490, 50491; not balanced as written (CPDFORMERROR)
Acetyl-CoA + N-terminal L-methionyl-L-glutaminyl-[protein] <=> CoA + H+ + N-terminal N(alpha)-acetyl-L-methionyl-L-glutaminyl-[protein]
  50492, rxn52970; Rhea 50492, 50493, 50494, 50495; not balanced as written (CPDFORMERROR)
Acetyl-CoA + N-terminal glycyl-[protein] <=> CoA + H+ + N-terminal N(alpha)-acetylglycyl-[protein]
  50496, rxn52971; Rhea 50496, 50497, 50498, 50499; not balanced as written (CPDFORMERROR)
Acetyl-CoA + N-terminal L-alanyl-[protein] <=> CoA + H+ + N-terminal N(alpha)-acetyl-L-alanyl-[protein]
  50500, rxn52972; Rhea 50500, 50501, 50502, 50503; not balanced as written (CPDFORMERROR)
Acetyl-CoA + N-terminal L-seryl-[protein] <=> CoA + H+ + N-terminal N(alpha)-acetyl-L-seryl-[protein]
  50504, rxn52973; Rhea 50504, 50505, 50506, 50507; not balanced as written (CPDFORMERROR)
Acetyl-CoA + N-terminal L-valyl-[protein] <=> CoA + H+ + N-terminal N(alpha)-acetyl-L-valyl-[protein]
  50508, rxn52974; Rhea 50508, 50509, 50510, 50511; not balanced as written (CPDFORMERROR)
Acetyl-CoA + N-terminal L-cysteinyl-[protein] <=> CoA + H+ + N-terminal N(alpha)-acetyl-L-cysteinyl-[protein]
  50512, rxn52975; Rhea 50512, 50513, 50514, 50515; not balanced as written (CPDFORMERROR)
Acetyl-CoA + N-terminal L-threonyl-[protein] <=> CoA + H+ + N-terminal N(alpha)-acetyl-L-threonyl-[protein]
  50516, rxn52976; Rhea 50516, 50517, 50518, 50519; not balanced as written (CPDFORMERROR)
Acetyl-CoA + N-terminal L-methionyl-L-leucyl-[protein] <=> CoA + H+ + N-terminal N(alpha)-acetyl-L-methionyl-L-leucyl-[protein]
  50520, rxn52977; Rhea 50520, 50521, 50522, 50523; not balanced as written (CPDFORMERROR)
Acetyl-CoA + N-terminal L-methionyl-L-isoleucyl-[protein] <=> CoA + H+ + N-terminal N(alpha)-acetyl-L-methionyl-L-isoleucyl-[protein]
  50524, rxn52978; Rhea 50524, 50525, 50526, 50527; not balanced as written (CPDFORMERROR)
Acetyl-CoA + N-terminal L-methionyl-L-phenylalanyl-[protein] <=> CoA + H+ + N-terminal N(alpha)-acetyl-L-methionyl-L-phenylalanyl-[protein]
  50528, rxn52979; Rhea 50528, 50529, 50530, 50531; not balanced as written (CPDFORMERROR)
Acetyl-CoA + N-terminal L-methionyl-L-tyrosyl-[protein] <=> CoA + H+ + N-terminal N(alpha)-acetyl-L-methionyl-L-tyrosyl-[protein]
  50532, rxn52980; Rhea 50532, 50533, 50534, 50535; not balanced as written (CPDFORMERROR)
Alprostadil => H2O + prostaglandin A1
  50548, rxn52981; Rhea 50548, 50549, 50550, 50551
Prostaglandin C1 => Prostaglandin B1
  50552, rxn52982; Rhea 50552, 50553, 50554, 50555
Acetyl-CoA + N-terminal L-methionyl-L-tryptophyl-[protein] <=> CoA + H+ + N-terminal N(alpha)-acetyl-L-methionyl-L-tryptophyl-[protein]
  50560, rxn52983; Rhea 50560, 50561, 50562, 50563; not balanced as written (CPDFORMERROR)
Acetyl-CoA + N-terminal L-methionyl-L-alanyl-[protein] <=> CoA + H+ + N-terminal N(alpha)-acetyl-L-methionyl-L-alanyl-[protein]
  50564, rxn52984; Rhea 50564, 50565, 50566, 50567; not balanced as written (CPDFORMERROR)
Acetyl-CoA + N-terminal L-methionyl-L-seryl-[protein] <=> CoA + H+ + N-terminal N(alpha)-acetyl-L-methionyl-L-seryl-[protein]
  50568, rxn52985; Rhea 50568, 50569, 50570, 50571; not balanced as written (CPDFORMERROR)
Acetyl-CoA + N-terminal L-methionyl-L-valyl-[protein] <=> CoA + H+ + N-terminal N(alpha)-acetyl-L-methionyl-L-valyl-[protein]
  50572, rxn52986; Rhea 50572, 50573, 50574, 50575; not balanced as written (CPDFORMERROR)
Acetyl-CoA + N-terminal L-methionyl-L-threonyl-[protein] <=> CoA + H+ + N-terminal N(alpha)-acetyl-L-methionyl-L-threonyl-[protein]
  50576, rxn52987; Rhea 50576, 50577, 50578, 50579; not balanced as written (CPDFORMERROR)
Acetyl-CoA + N-terminal L-methionyl-L-lysyl-[protein] <=> CoA + H+ + N-terminal N(alpha)-acetyl-L-methionyl-L-lysyl-[protein]
  50580, rxn52988; Rhea 50580, 50581, 50582, 50583; not balanced as written (CPDFORMERROR)
NADPH + H+ + (13E)-11alpha-Hydroxy-9,15-dioxoprost-13-enoate => NADP + 13,14-dihydro-15-oxo-prostaglandin E1
  50584, rxn52989; dG'0 -13.1 +/- 0.4 kcal/mol (eQuilibrator); MetaCyc RXN-23456; Rhea 50584, 50585, 50586, 50587
NADPH + H+ + 15-Keto-PGF2a => NADP + 13,14-dihydro-15-oxo-PGF2alpha
  50588, rxn52990; dG'0 -15.5 +/- 0.4 kcal/mol (eQuilibrator); MetaCyc RXN-23392; Rhea 50588, 50589, 50590, 50591
NADPH + H+ + 15-oxoprostaglandin F1alpha => NADP + 13,14-dihydro-15-oxo-prostaglandin F1alpha
  50592, rxn52991; dG'0 -15.5 +/- 0.4 kcal/mol (eQuilibrator); MetaCyc RXN-23452; Rhea 50592, 50593, 50594, 50595
Acetyl-CoA + N-terminal L-seryl-[histone H4] <=> CoA + H+ + N-terminal N(alpha)-acetyl-L-seryl-[histone H4]
  50596, rxn52992; Rhea 50596, 50597, 50598, 50599; not balanced as written (CPDFORMERROR)
Acetyl-CoA + N-terminal L-seryl-[histone H2A] <=> CoA + H+ + N-terminal N(alpha)-acetyl-L-seryl-[histone H2A]
  50600, rxn52993; Rhea 50600, 50601, 50602, 50603; not balanced as written (CPDFORMERROR)
Acetyl-CoA + N-terminal L-methionyl-[transmembrane protein] <=> CoA + H+ + N-terminal N(alpha)-acetyl-L-methionyl-[transmembrane protein]
  50604, rxn52994; Rhea 50604, 50605, 50606, 50607; not balanced as written (CPDFORMERROR)
NADPH + H+ + (E)-2-decenal => NADP + Decanal
  50612, rxn52995; dG'0 -15.5 +/- 0.4 kcal/mol (eQuilibrator); Rhea 50612, 50613, 50614, 50615
NADPH + H+ + (E)-non-3-en-2-one => NADP + 2-nonanone
  50616, rxn52996; dG'0 -15.5 +/- 0.4 kcal/mol (eQuilibrator); Rhea 50616, 50617, 50618, 50619
H2O + Acetyl-CoA + an omega-(methylsulfanyl)-2-oxoalkanoate <=> CoA + H+ + a 2-(omega-methylsulfanyl)alkylmalate
  50624, rxn52997; Rhea 50624, 50625, 50626, 50627; not balanced as written (CPDFORMERROR)
a 2-(omega-methylsulfanyl)alkylmalate <=> a 3-(omega-methylsulfanyl)alkylmalate
  50628, rxn52998; Rhea 50628, 50629, 50630, 50631; not balanced as written (CPDFORMERROR)
a 2-(omega-methylsulfanyl)alkylmalate <=> H2O + a 2-(omega-methylsulfanyl)alkylmaleate
  50632, rxn52999; Rhea 50632, 50633, 50634, 50635; not balanced as written (CPDFORMERROR)
a 3-(omega-methylsulfanyl)alkylmalate <=> H2O + a 2-(omega-methylsulfanyl)alkylmaleate
  50636, rxn53000; Rhea 50636, 50637, 50638, 50639; not balanced as written (CPDFORMERROR)
H2O + Chitin <=> Chitobiose + [(1->4)-N-acetyl-beta-D-glucosaminyl](n-2)
  50672, rxn53001; Rhea 50672, 50673, 50674, 50675; not balanced as written (CPDFORMERROR)
H2O + H+ + N-terminal L-asparaginyl-[protein] <=> NH3 + N-terminal L-aspartyl-[protein]
  50676, rxn53002; Rhea 50676, 50677, 50678, 50679; not balanced as written (CPDFORMERROR)
H2O + N-terminal L-glutaminyl-[protein] <=> NH3 + N-terminal L-glutamyl-[protein]
  50680, rxn53003; Rhea 50680, 50681, 50682, 50683; not balanced as written (CPDFORMERROR)
O2 + 2 H+ + Vitamin D3 + 2 reduced [2Fe-2S]-[ferredoxin] <=> H2O + Calcidiol + 2 oxidized [2Fe-2S]-[ferredoxin]
  50696, rxn53004; Rhea 50696, 50697, 50698, 50699; not balanced as written (CPDFORMERROR)
O2 + 2 H+ + Calcidiol + 2 reduced [2Fe-2S]-[ferredoxin] <=> H2O + Calcitriol + 2 oxidized [2Fe-2S]-[ferredoxin]
  50700, rxn53005; Rhea 50700, 50701, 50702, 50703; not balanced as written (CPDFORMERROR)
2 GSH + 12(S)-HPETE => H2O + Oxidized glutathione + 12(S)-HETE
  50708, rxn53006; Rhea 50708, 50709, 50710, 50711
O2 + 4-Hydroxybenzyl cyanide + reduced [NADPH--hemoprotein reductase] <=> H2O + H+ + (S)-4-Hydroxymandelonitrile + oxidized [NADPH--hemoprotein reductase]
  50732, rxn53007; Rhea 50732, 50733, 50734, 50735; not balanced as written (CPDFORMERROR)
H+ + Sulfite + H2S + a_quinone <=> H2S2O3 + a quinol
  50736, rxn53008; Rhea 50736, 50737, 50738, 50739
H2O + Leukotriene C4 <=> Glycine + LTF4
  50740, rxn53009; dG'0 -2.5 +/- 0.6 kcal/mol (eQuilibrator); Rhea 50740, 50741, 50742, 50743
H2O + Juglone => 3,5-dihydroxy-1,4-naphthoquinol
  50748, rxn53010; Rhea 50748, 50749, 50750, 50751
H2O + Sulfite + a_quinone <=> Sulfate + H+ + a quinol
  50760, rxn53011; Rhea 50760, 50761, 50762, 50763
NADPH + H+ + (E)-oct-2-enal => NADP + 1-Octanal
  50780, rxn53012; dG'0 -15.4 +/- 0.6 kcal/mol (eQuilibrator); Rhea 50780, 50781, 50782, 50783
NADPH + H+ + (2E)-dodecenal => NADP + Dodecanal
  50784, rxn53013; dG'0 -15.5 +/- 0.4 kcal/mol (eQuilibrator); Rhea 50784, 50785, 50786, 50787
NADPH + H+ + (E)-3-penten-2-one => NADP + 2-Pentanone
  50788, rxn53014; dG'0 -15.5 +/- 0.4 kcal/mol (eQuilibrator); Rhea 50788, 50789, 50790, 50791
O2 + 2 H+ + 18-Hydroxycorticosterone + 2 Reduced adrenodoxin <=> 2 H2O + Aldosterone + 2 Oxidized adrenodoxin
  50792, rxn53015; Rhea 50792, 50793, 50794, 50795; not balanced as written (CPDFORMERROR)
GSH + PGA2 <=> prostaglandin A2-S-(R)-glutathione
  50796, rxn53016; Rhea 50796, 50797, 50798, 50799
GSH + PGA2 <=> prostaglandin A2-S-(S)-glutathione
  50800, rxn53017; Rhea 50800, 50801, 50802, 50803
GSH + PGJ2 <=> prostaglandin J2-S-(R)-glutathione
  50804, rxn53018; Rhea 50804, 50805, 50806, 50807
GSH + PGJ2 <=> prostaglandin J2-S-(S)-glutathione
  50808, rxn53019; Rhea 50808, 50809, 50810, 50811
O2 + 2 H+ + Androstenedione + 2 reduced [2Fe-2S]-[ferredoxin] <=> H2O + 1alpha-hydroxyandrost-4-ene-3,17-dione + 2 oxidized [2Fe-2S]-[ferredoxin]
  50812, rxn53020; Rhea 50812, 50813, 50814, 50815; not balanced as written (CPDFORMERROR)
O2 + (4Z,7Z,10Z,13Z,16Z)-docosa-4,7,10,13,16-pentaenoate => 14-hydroperoxy-(4Z,7Z,10Z,12E,16Z)-docosapentaenoate
  50824, rxn53021; Rhea 50824, 50825, 50826, 50827
O2 + (4Z,7Z,10Z,13Z,16Z)-docosa-4,7,10,13,16-pentaenoate => (17S)-hydroperoxy-(4Z,7Z,10Z,13Z,15E)-docosapentaenoate
  50828, rxn53022; Rhea 50828, 50829, 50830, 50831
O2 + Docosapentaenoic acid => 17-hydroperoxy-(7Z,10Z,13Z,15E,19Z)-docosapentaenoate
  50832, rxn53023; Rhea 50832, 50833, 50834, 50835
O2 + Docosapentaenoic acid => 14-hydroperoxy-(7Z,10Z,12E,16Z,19Z)-docosapentaenoate
  50836, rxn53024; Rhea 50836, 50837, 50838, 50839
(5S)-hydroperoxy-18-hydroxy-(7E,9E,11Z,14Z,16E)-eicosapentaenoate => H2O + (5S,6S)-epoxy-18-hydroxy-(7E,9E,11Z,14Z,16E)-eicosapentaenoate
  50844, rxn53025; Rhea 50844, 50845, 50846, 50847
O2 + 2 H+ + Eicosapentaenoic acid + Donor-H2 <=> H2O + Sulfur-Acceptors + (11R)-hydroxy-(5Z,8Z,12E,14Z,17Z)-eicosapentaenoate
  50848, rxn53026; Rhea 50848, 50849, 50850, 50851; not balanced as written (CI:-2)
O2 + 2 H+ + Arachidonate + Donor-H2 <=> H2O + 11(R)-HETE + Sulfur-Acceptors
  50852, rxn53027; Rhea 50852, 50853, 50854, 50855; not balanced as written (CI:-2)
O2 + 2 H+ + Arachidonate + Donor-H2 <=> H2O + Sulfur-Acceptors + (15R)-hydroxyeicosapentaenoate
  50856, rxn53028; Rhea 50856, 50857, 50858, 50859; not balanced as written (CI:-2)
O2 + 2 H+ + Linoleate + Donor-H2 <=> H2O + Sulfur-Acceptors + 13-hydroxy-(9Z,11E)-octadecadienoate
  50860, rxn53029; Rhea 50860, 50861, 50862, 50863; not balanced as written (CI:-2)
O2 + 2 H+ + Linoleate + Donor-H2 <=> H2O + 9-OH-18:2-10t,12c + Sulfur-Acceptors
  50864, rxn53030; Rhea 50864, 50865, 50866, 50867; not balanced as written (CI:-2)
O2 + 18R-HEPE => (5,12,18R)-trihydroxy-(6Z,8E,10E,14Z,16E)-eicosapentaenoate
  50868, rxn53031; Rhea 50868, 50869, 50870, 50871
O2 + (15R)-hydroxy-(5Z,8Z,11Z,13E,17Z)-eicosapentaenoate => (5,6,15R)-trihydroxy-(7E,9E,11Z,13E,17Z)-eicosapentaenoate
  50872, rxn53032; Rhea 50872, 50873, 50874, 50875
NADPH + H+ + a hydroperoxy polyunsaturated fatty acid <=> H2O + NADP + a hydroxy polyunsaturated fatty acid
  50876, rxn53033; Rhea 50876, 50877, 50878, 50879
CDPglycerol + 4-O-[(2R)-glycerylphospho]-N-acetyl-beta-D-mannosaminyl-(1->4)-N-acetyl-alpha-D-glucosaminyl di-trans,octa-cis-undecaprenyl diphosphate <=> CMP + H+ + 4-O-[di(2R)-glycerylphospho]-N-acetyl-beta-D-mannosaminyl-(1->4)-N-acetyl-alpha-D-glucosaminyl di-trans,octa-cis-undecaprenyl diphosphate
  50880, rxn53034; Rhea 50880, 50881, 50882, 50883
H2O + (9Z)-octadecenoyl-sn-glycero-3-phosphate <=> Phosphate + (9Z-octadecenoyl)-glycerol
  50884, rxn53035; Rhea 50884, 50885, 50886, 50887
H2O + an N-acylsphingoid base 1-phosphate <=> Phosphate + an N-acyl-sphingoid base
  50888, rxn53036; Rhea 50888, 50889, 50890, 50891
2 H+ + Sulfite + H2S + a menaquinone <=> H2S2O3 + a menaquinol
  50892, rxn53037; Rhea 50892, 50893, 50894, 50895; not balanced as written (CPDFORMERROR)
H2O + 10-hydroxy-(11S,12S)-epoxy- (5Z,8Z,14Z)-eicosatrienoate <=> Trioxilin B3
  50900, rxn53038; dG'0 3.8 +/- 0.7 kcal/mol (eQuilibrator); Rhea 50900, 50901, 50902, 50903
S-Adenosyl-L-methionine + L-glutaminyl-[histone H2A] <=> S-Adenosyl-homocysteine + H+ + N(5)-methyl-L-glutaminyl-[histone H2A]
  50904, rxn53039; Rhea 50904, 50905, 50906, 50907; not balanced as written (CPDFORMERROR)
O2 + Donor-H2 + a 6-methoxy-3-methyl-2-all-trans-polyprenyl-1,4-benzoquinol <=> H2O + Sulfur-Acceptors + a 3-demethylubiquinol
  50908, rxn53040; Rhea 50908, 50909, 50910, 50911; not balanced as written (CPDFORMERROR)
CDP-ribitol + 4-O-[(2R)-glycerylphospho]-N-acetyl-beta-D-mannosaminyl-(1->4)-N-acetyl-alpha-D-glucosaminyl di-trans,octa-cis-undecaprenyl diphosphate <=> CMP + H+ + 4-O-[1-D-ribitylphospho-(2R)-1-glycerylphospho]-N-acetyl-beta-D-mannosaminyl-(1->4)-N-acetyl-alpha-D-glucosaminyl di-trans,octa-cis-undecaprenyl diphosphate
  50912, rxn53041; Rhea 50912, 50913, 50914, 50915
ATP + NADPH + a carboxylate <=> NADP + PPi + AMP + an_aldehyde
  50916, rxn53042; Rhea 50916, 50917, 50918, 50919
H2O2 + 2 2-imino-3-(indol-3-yl)propanoate => 2 H2O + NH3 + H+ + chromopyrrolate
  50920, rxn53043; Rhea 50920, 50921, 50922, 50923
2 O2 + Arachidonate => (8S,15S)-dihydroperoxy-(5Z,9E,11Z,13E)-eicosatetraenoate
  50924, rxn53044; Rhea 50924, 50925, 50926, 50927
2 O2 + Arachidonate => (14R,15S)-dihydroperoxy-(5Z,8Z,10E,12E)-eicosatetraenoate
  50928, rxn53045; Rhea 50928, 50929, 50930, 50931
O2 + 8(S)-HPETE => (8S,15S)-dihydroperoxy-(5Z,9E,11Z,13E)-eicosatetraenoate
  50932, rxn53046; Rhea 50932, 50933, 50934, 50935
2-Oxoglutarate + L-3-Aminobutyryl-CoA <=> L-Glutamate + Acetoacetyl-CoA
  50936, rxn53047; dG'0 -5.8 +/- 0.6 kcal/mol (eQuilibrator); Rhea 50936, 50937, 50938, 50939
H2O + H+ + a 2'-deoxycytidine in single-stranded DNA <=> NH3 + a 2'-deoxyuridine in single-stranded DNA
  50948, rxn53048; Rhea 50948, 50949, 50950, 50951; not balanced as written (CPDFORMERROR)
O2 + 2 H+ + 7-Chloro-L-tryptophan + Donor-H2 <=> 2 H2O + CO2 + 2-chloro-6-(1H-pyrrol-3-yl)aniline + Sulfur-Acceptors
  50952, rxn53049; Rhea 50952, 50953, 50954, 50955; not balanced as written (CI:-2)
S-Adenosyl-L-methionine + cytidine(32) in tRNA(Ser) <=> S-Adenosyl-homocysteine + H+ + N(3)-methylcytidine(32) in tRNA(Ser)
  50956, rxn53050; Rhea 50956, 50957, 50958, 50959; not balanced as written (CPDFORMERROR)
S-Adenosyl-L-methionine + cytidine(32) in tRNA(Thr) <=> S-Adenosyl-homocysteine + H+ + N(3)-methylcytidine(32) in tRNA(Thr)
  50960, rxn53051; Rhea 50960, 50961, 50962, 50963; not balanced as written (CPDFORMERROR)
H2O + H+ + cytidine(8) in tRNA <=> NH3 + uridine(8) in tRNA
  50964, rxn53052; Rhea 50964, 50965, 50966, 50967; not balanced as written (CPDFORMERROR)
H2O + H+ + adenosine(37) in tRNA(Ala) <=> NH3 + inosine(37) in tRNA(Ala)
  50968, rxn53053; Rhea 50968, 50969, 50970, 50971; not balanced as written (CPDFORMERROR)
O2 + 15(S)-HPETE => (8S,15S)-dihydroperoxy-(5Z,9E,11Z,13E)-eicosatetraenoate
  50972, rxn53054; Rhea 50972, 50973, 50974, 50975
3 S-Adenosyl-L-methionine + L-lysyl-[ribulose-1,5-bisphosphate carboxylase] <=> 3 S-Adenosyl-homocysteine + 3 H+ + N(6),N(6),N(6)-trimethyl-L-lysyl-[ribulose-1,5-bisphosphate carboxylase]
  50996, rxn53057; Rhea 50996, 50997, 50998, 50999; not balanced as written (CPDFORMERROR)
3 S-Adenosyl-L-methionine + [fructose-bisphosphate aldolase]-L-lysine <=> 3 S-Adenosyl-homocysteine + 3 H+ + [fructose-bisphosphate aldolase]-N(6),N(6),N(6)-trimethyl-L-lysine
  51000, rxn53058; Rhea 51000, 51001, 51002, 51003; not balanced as written (CPDFORMERROR)
1-Alcohol + 2 Fe(III)-[cytochrome cL] <=> 2 H+ + an_aldehyde + 2 Fe(II)-[cytochrome cL]
  51004, rxn53059; Rhea 51004, 51005, 51006, 51007; not balanced as written (CPDFORMERROR)
Methanol + 2 Fe(III)-[cytochrome cL] <=> Formaldehyde + 2 H+ + 2 Fe(II)-[cytochrome cL]
  51008, rxn53060; Rhea 51008, 51009, 51010, 51011; not balanced as written (CPDFORMERROR)
H2O + a monoacyl-sn-glycero-3-phosphocholine <=> H+ + Phosphocholine + Diacylglycerides
  51012, rxn53061; Rhea 51012, 51013, 51014, 51015; not balanced as written (MI:H:-1/R:1)
1-Alcohol + 2 Fe(III)-[cytochrome c] <=> 2 H+ + an_aldehyde + 2 Fe(II)-[cytochrome c]
  51020, rxn53062; Rhea 51020, 51021, 51022, 51023; not balanced as written (CPDFORMERROR)
Androstanedione + Sulfur-Acceptors <=> 2 H+ + Androstenedione + Donor-H2
  51048, rxn53063; Rhea 51048, 51049, 51050, 51051; not balanced as written (CI:2)
Androstanedione + Sulfur-Acceptors <=> 2 H+ + Donor-H2 + 5alpha-androst-1-ene-3,17-dione
  51052, rxn53064; Rhea 51052, 51053, 51054, 51055; not balanced as written (CI:2)
Androstenedione + Sulfur-Acceptors <=> 2 H+ + Androsta-1,4-diene-3,17-dione + Donor-H2
  51056, rxn53065; Rhea 51056, 51057, 51058, 51059; not balanced as written (CI:2)
Sulfur-Acceptors + 5alpha-androst-1-ene-3,17-dione <=> 2 H+ + Androsta-1,4-diene-3,17-dione + Donor-H2
  51060, rxn53066; Rhea 51060, 51061, 51062, 51063; not balanced as written (CI:2)
3-phosphoadenylylsulfate + Lithocholate <=> Adenosine 3-5-bisphosphate + H+ + lithocholate sulfate
  51064, rxn53067; Rhea 51064, 51065, 51066, 51067
Adenosine 3-5-bisphosphate + H+ + 2-hydroxy-17beta-estradiol 3-sulfate => 3-phosphoadenylylsulfate + 2-OH-Estradiol
  51076, rxn53068; Rhea 51076, 51077, 51078, 51079
O2 + Docosahexaenoic acid + reduced [NADPH--hemoprotein reductase] <=> H2O + H+ + 19,20-epoxy-(4Z,7Z,10Z,13Z,16Z)-docosapentaenoate + oxidized [NADPH--hemoprotein reductase]
  51080, rxn53069; Rhea 51080, 51081, 51082, 51083; not balanced as written (CPDFORMERROR)
O2 + Docosahexaenoic acid + reduced [NADPH--hemoprotein reductase] <=> H2O + H+ + 16,17-epoxy-(4Z,7Z,10Z,13Z,19Z)-docosapentaenoate + oxidized [NADPH--hemoprotein reductase]
  51084, rxn53070; Rhea 51084, 51085, 51086, 51087; not balanced as written (CPDFORMERROR)